Candidate Homo sapiens genes, from OCR of the figure and alias matching: BCR, TCF23, ENG

Caption: Pathway for screening and diagnosis in pregnant women and newborns. (Source: Protocol for screening and diagnosing Chagas disease in pregnant Latin American and their newborns.pdf; accessed 6 May 2014).
Paper: Controlling congenital and paediatric chagas disease through a community health approach with active surveillance and promotion of paediatric awareness. Antoni Soriano-Arandes, et al. BMC Public Health. 2014;14:1201. PMC4289304, F1
Pathway figure: Pathway for screening and diagnosis in pregnant women and newborns
